Reaction: 2-Aminobenzoyl-VEQIKENK-3-nitrotyrosine + H2O <-> 2-Aminobenzoyl-VEQIK + ENK-3-nitrotyrosine (SABIO-RK)

Streptococcus pyogenes: streptopain (EC 3.4.22.10), speB (P0C0J0). Source: Substrate specificity of the streptococcal cysteine protease (PMID 11553627).
  - 2-Aminobenzoyl-VEQIKENK-3-nitrotyrosine + H2O => 2-Aminobenzoyl-VEQIK + ENK-3-nitrotyrosine
  values for wildtype, pH 7.0: kcat/Km(2-Aminobenzoyl-VEQIKENK-3-nitrotyrosine) 4500 M^-1 s^-1